Pathway figure: Review on the Role of AFAP1-AS1 in the Pathoetiology of Cancer
Paper: A Review on the Role of AFAP1-AS1 in the Pathoetiology of Cancer. Soudeh Ghafouri-Fard, et al. Front Oncol. 2021;11:777849. PMC8666534, F5
Possible Homo sapiens genes, matched automatically to the figure's text: EZH2, KLF2, MIR155, FGF7, AFAP1, PTEN

Caption: The oncogenic role of AFAP1-AS1 in gastric cancer is exerted through repression of KLF2, sponging miR-155-5p and enhancing activity of PTEN/p-AKT pathway.
